MNXR146889: D-glucose:oxygen 2-oxidoreductase

Reaction: 2-Dehydro-D-glucose + H2O2 = D-glucose + O2
Mass and charge balanced.
Compounds:
- 2-Dehydro-D-glucose (MNXM1104378; keggC:C02779), C6H10O6, charge 0, SMILES O=C1[C@H](O)O[C@H](CO)[C@@H](O)[C@@H]1O
- H2O2 (MNXM732620; chebi:16240), H2O2, charge 0, SMILES [H]OO[H]
- D-glucose (MNXM1364061; chebi:4167), C6H12O6, charge 0, SMILES OC[C@H]1OC(O)[C@H](O)[C@@H](O)[C@@H]1O
- O2 (MNXM735438; chebi:15379), O2, charge 0, SMILES O=O
EC numbers: 1.1.3.10 (pyranose oxidase)

The same reaction in each source database:
- KEGG R00302 (D-glucose:oxygen 2-oxidoreductase): D-Glucose + Oxygen <=> 2-Dehydro-D-glucose + Hydrogen peroxide
- MetaCyc PYRANOSE-OXIDASE-RXN: D-glucopyranose + dioxygen => 2-dehydro-D-glucopyranose + hydrogen peroxide
- Rhea 10552: D-glucose + O2 = 2-dehydro-D-glucose + H2O2
- SABIO-RK 795: O2 + D-Glucose = 2-Dehydro-D-glucose + H2O2
- ModelSEED rxn00219 (D-glucose:oxygen 2-oxidoreductase; Pyranose:oxygen 2-oxidoreductase; R00302): O2 + D-Glucose = H2O2 + 2-Dehydro-D-glucose
